Sphingoid-1-phosphates (cpd28187) in ModelSEED biochemistry

formula C3H8NO5PR, charge -1; SMILES *[C@@H](O)[C@@H]([NH3+])COP(=O)([O-])[O-]

Synonyms: a LCB-P; a long chain base 1-phosphate; a sphingoid 1-phosphate

MetaCyc Sphingoid-1-phosphates; ChEBI 76941

Formed in:
- ATP + Sphingoids <=> ADP + H+ + Sphingoid-1-phosphates (rxn21743)
Consumed in:
- Sphingoid-1-phosphates <=> Phosphoethanolamine + Aldehydes (rxn21745)
- Sphingoid-1-phosphates <=> Phosphoethanolamine + RCHO (rxn51104)
- H2O + Sphingoid-1-phosphates <=> Phosphate + Sphingoids (rxn55570)